Pathway figure: Interaction between the Hepatitis B Virus and Cellular FLIP Variants in Viral Replication and the Innate Immune System
Paper: Interaction between the Hepatitis B Virus and Cellular FLIP Variants in Viral Replication and the Innate Immune System. Ah Ram Lee, et al. Viruses. 2022 Feb;14(2):373. PMC8874586, F2

Caption: Proviral and antiviral roles of FLIP variants and corresponding signaling pathways induced in the presence or absence of inflammatory cytokine. Prior to induction of host innate immunity, c-FLIP enhances HBV transcription and replication by protecting HBx from proteasomal degradation. Additionally, c-FLIP up-regulates HNF1α and HNF4α levels that are essential co-factors for HBV genome expression. The inhibitory transcription factor HNF3β is degraded to facilitate HBV RNA production (left). Following the moderate induction of TNF-α, HBx-p22-FLIP-NEMO ternary complex is formed that further enhances canonical NF-κB pathway by proteasomal degradation of phosphorylated IκB, which amplifies c-FLIP transcription by p50 and p65. This renders antiviral activity of c-FLIP. When TNF-α is highly secreted, c-FLIP is cleaved by caspase-8 to form p22-FLIP which consequently phosphorylates ERK1/2. Activated ERK1/2 accelerates and blocks HNF3β and HNF4α, respectively which impedes HBV transcription from cccDNA. Lastly, high level of TNF-α activates apoptosis by direct activation of cascades. This event is accelerated following the interaction between c-FLIP and HBx (right). HNF: hepatocyte nuclear factor; TNF-α: tumor necrosis factor-α; NF-κB: nuclear factor kappa-light-chain-enhancer of activated B cells; IκB: I-kappa-B; ERK1/2: extracellular signal-regulated kinase 1/2; NEMO: NF-kappa-B essential modulator. This illustration was created with BioRender.com.
